sult1st6 (ZFIN:ZDB-GENE-040718-343)
GO-CAM causal activity model. Organism: Danio rerio.

Annotated activities:
- sult1st6 has estrone sulfotransferase activity [direct assay: PMID 15781253]